ModelSEED biochemistry: EC 1.12.1

5 reactions.

NAD + H2 <=> NADH + H+
  Hydrogen:NAD+ oxidoreductase, rxn05887; EC 1.12.1.2, 1.12.1.5; dG'0 14.4 +/- 1.5 kcal/mol (dGPredictor); KEGG R00700; MetaCyc HYDROGEN-DEHYDROGENASE-RXN; Rhea 24636, 24637, 24638, 24639; also called H2:NAD+ oxidoreductase; NAD-linked hydrogenase; bidirectional hydrogenase; hydrogen dehydrogenase
NADP + H2 <=> NADPH + H+
  hydrogen:NADP+ oxidoreductase, rxn07200; EC 1.12.1.3; dG'0 14.4 +/- 1.5 kcal/mol (dGPredictor); KEGG R07181; MetaCyc 1.12.1.3-RXN; Rhea 18637, 18638, 18639, 18640; also called NADP-linked hydrogenase; NADP-reducing hydrogenase; hydrogen dehydrogenase (NADP); hydrogen dehydrogenase (NADP+)
NAD + 2 Oxidizedferredoxin + 2 H2 <=> NADH + 3 H+ + 2 Reducedferredoxin
  hydrogen:NAD+, ferredoxin oxidoreductase, rxn16350; EC 1.12.1.4; KEGG R09508; not balanced as written (CI:-2)
NAD + 2 H2 + 2 Oxidized-ferredoxins <=> NADH + 3 H+ + 2 Reduced-ferredoxins
  bifurcating [FeFe] hydrogenase, rxn22535; EC 1.12.1.4; MetaCyc RXN-12215; also called hydrogen:NAD+, ferredoxin oxidoreductase; hydrogenase (NAD+, ferredoxin)
H2 + NAD-P-OR-NOP <=> H+ + NADH-P-OR-NOP
  unnamed reaction, rxn46546; EC 1.12.1.5; MetaCyc RXN-13947